MNXR200337: glutamyl endopeptidase

Reaction: a [protein] C-terminal L-aspartate (MNXM1563036) + N-terminal L-alpha-amino-acid residue (MNXM729029) = a [protein] containing a Asp-X motif (MNXM1563082) + H2O (WATER)
Not balanced or not checked.
Compounds:
- a [protein] C-terminal L-aspartate (MNXM1563036; metacycM:Peptide-C-terminal-Aspartate), C4H4NO4*, charge -2, SMILES [*]NC(CC(=O)[O-])C(=O)[O-]
- N-terminal L-alpha-amino-acid residue (MNXM729029; chebi:78597), C2H4NO*2, charge 1, SMILES [*]C(=O)[C@H]([*])[NH3+]
- a [protein] containing a Asp-X motif (MNXM1563082; metacycM:Protein-with-DX-motif), C6H6N2O4*3, charge -1, SMILES [*]N[C@@H](CC(=O)[O-])C(=O)NC([*])C([*])=O
- H2O (WATER; mnx:WATER), H2O, charge 0, SMILES [H]O[H]
EC numbers: 3.4.21.19 (glutamyl endopeptidase)

The same reaction in each source database:
- MetaCyc RXN-23860: a [protein] containing a Asp-X motif + H2O => a [protein] C-terminal L-aspartate + an N-terminal amino acyl-[protein]
